increased，Vascular endothelial dysfunction leads to Impaired Platelet Aggregation
Key event relationship 3019, AOP-Wiki
Upstream event: increased，Vascular endothelial dysfunction
Downstream event: Impaired Platelet Aggregation

Part of:
- The AOP framework on ROS-mediated oxidative stress induced vascular disrupting effects (AOP 511)